MNXR194635: reaction in the MetaNetX namespace

Reaction: N(6)-biotinyl-L-lysyl-[protein] + methylmalonyl-CoA = N(6)-carboxybiotinyl-L-lysyl-[protein] + propanoyl-CoA
Not balanced or not checked.
Compounds:
- N(6)-biotinyl-L-lysyl-[protein] (MNXM1090155; rheaG:10505)
- methylmalonyl-CoA (MNXM1107905; chebi:59916), C25H35N7O19P3S, charge -5, SMILES CC(C(=O)[O-])C(=O)SCCNC(=O)CCNC(=O)[C@H](O)C(C)(C)COP(=O)([O-])OP(=O)([O-])OC[C@H]1O[C@@H](N2C=NC3=C2N=CN=C3N)[C@H](O)[C@@H]1OP(=O)([O-])[O-]
- N(6)-carboxybiotinyl-L-lysyl-[protein] (MNXM1090156; rheaG:10506)
- propanoyl-CoA (MNXM1364266; chebi:57392), C24H36N7O17P3S, charge -4, SMILES CCC(=O)SCCNC(=O)CCNC(=O)[C@H](O)C(C)(C)COP(=O)([O-])OP(=O)([O-])OC[C@H]1O[C@@H](N2C=NC3=C2N=CN=C3N)[C@H](O)[C@@H]1OP(=O)([O-])[O-]

The same reaction in each source database:
- Rhea 66612: N(6)-carboxybiotinyl-L-lysyl-[protein] + propanoyl-CoA = methylmalonyl-CoA + N(6)-biotinyl-L-lysyl-[protein]
